Relations between molecules in a Homo sapiens pathway from INOH.
These relations were computed from reaction records, so a cited paper may support only one of the underlying steps. Where INOH names a whole class, such as kinases, every member is listed, tested or not.

- MAP2K4 changes the state of MAPK10 [PMID 8878481, 9162092, 9362518, 10318845, 10748139, 11062067 and 69 more]; MAPK8 [PMID 7600581, 7600582, 7652575, 7839144, 7992057, 8137421 and 302 more]; MAPK9 [PMID 7600581, 7600582, 7992057, 8878481, 9162092, 9305638 and 123 more].
- MAPK10 changes the state of JUN [PMID 7600582, 7992057, 9184210, 9305638, 9315636, 9407028 and 28 more].
- MAPK8 changes the state of JUN [PMID 1496019, 1922387, 7600582, 7652575, 7737130, 7744008 and 198 more].
- MAPK9 changes the state of JUN [PMID 1496019, 1922387, 7486667, 7600582, 7737130, 7744008 and 178 more].
- MAP2K4 controls phosphorylation of MAPK10 [PMID 8878481, 9162092, 9362518, 10318845, 10748139, 11062067 and 68 more]; MAPK8 [PMID 7600581, 7600582, 7652575, 7839144, 7992057, 8137421 and 301 more]; MAPK9 [PMID 7600581, 7600582, 7992057, 8878481, 9162092, 9305638 and 122 more].
- MAPK10 controls phosphorylation of JUN [PMID 7600582, 7992057, 9184210, 9305638, 9315636, 9407028 and 28 more].
- MAPK8 controls phosphorylation of JUN [PMID 1496019, 1922387, 7600582, 7652575, 7737130, 7744008 and 188 more].
- MAPK9 controls phosphorylation of JUN [PMID 1496019, 1922387, 7486667, 7600582, 7737130, 7744008 and 178 more].

Genes (5): JUN, MAP2K4, MAPK10, MAPK8, MAPK9

Pathway: JNK cascade ( TGF-beta signaling(through TAK1) )